2-(2-(5-bromo-1H-indol-3-yl)ethyl)-3-(1-methylethoxyphenyl)-4-(3H)-quinazolinone
organism not stated, Comparative Toxicogenomics Database, MeSH C435663

Effects on cell and tissue processes:
- 2-(2-(5-bromo-1H-indol-3-yl)ethyl)-3-(1-methylethoxyphenyl)-4-(3H)-quinazolinone inhibits the reaction [AM 251 results in decreased social behavior] (PMID 29169961)
- 2-(2-(5-bromo-1H-indol-3-yl)ethyl)-3-(1-methylethoxyphenyl)-4-(3H)-quinazolinone inhibits the reaction [OMDM-2 cpd results in decreased social behavior] (PMID 29169961)
